Reaction: CTP + MocA-M1 = Enzyme-ligand complex
Not balanced or not checked.

The same reaction in each source database:
- SABIO-RK: CTP + MocA-M1 = Enzyme-ligand complex

Names: molybdenum cofactor cytidylyltransferase
EC numbers: 2.7.7.76 (molybdenum cofactor cytidylyltransferase)
Source identifiers: SABIO-RK 15317
MetaNetX MNXR194777
